Organism: Bacillus cereus (strain B4264)

Sub-pathway: oxaloacetate from (S)-malate (quinone route)
Step 1 of 1: Probable malate:quinone oxidoreductase, gene mqo (BCB4264_A2975), UniProt B7H655, EC 1.1.5.4
  (S)-malate + a quinone = a quinol + oxaloacetate [RHEA:46012]
  Cofactors: FAD
  Evidence for the pathway: by sequence model

Sub-pathway: succinate from succinyl-CoA (ligase route)
Step 1 of 1: Succinate--CoA ligase [ADP-forming] subunit beta, gene sucC (BCB4264_A3934), UniProt B7HDV9, EC 6.2.1.5
  succinyl-CoA + ADP + phosphate => succinate + ATP + CoA [RHEA:17661]
  succinyl-CoA + GDP + phosphate => GTP + succinate + CoA [RHEA:22120]
  Cofactors: Mg(2+)
  Evidence for the pathway: by sequence model

Pathway: tricarboxylic acid cycle (carbohydrate metabolism) in Bacillus cereus (strain B4264).
